Chorismate biosynthesis in Shewanella piezotolerans (strain WP3 / JCM 13877)

Class: Metabolic intermediate biosynthesis

Sub-pathway: chorismate from D-erythrose 4-phosphate and phosphoenolpyruvate
Step 2 of 7: 3-dehydroquinate synthase, gene aroB (swp_2067), UniProt B8CNI9, EC 4.2.3.4
  7-phospho-2-dehydro-3-deoxy-D-arabino-heptonate = 3-dehydroquinate + phosphate [RHEA:21968]
  Cofactors: Co(2+), Zn(2+), NAD(+)
  Location: Cytoplasm
  Evidence for the pathway: by sequence model
Step 3 of 7: 3-dehydroquinate dehydratase, gene aroQ (swp_4617), UniProt B8CTL3, EC 4.2.1.10
  3-dehydroquinate = 3-dehydroshikimate + H2O [RHEA:21096]
  Evidence for the pathway: by sequence model
Step 6 of 7: 3-phosphoshikimate 1-carboxyvinyltransferase, gene aroA (swp_2488), UniProt B8CMH2, EC 2.5.1.19
  3-phosphoshikimate + phosphoenolpyruvate => 5-O-(1-carboxyvinyl)-3-phosphoshikimate + phosphate [RHEA:21256]
  Location: Cytoplasm
  Function: Catalyzes the transfer of the enolpyruvyl moiety of phosphoenolpyruvate (PEP) to the 5-hydroxyl of shikimate-3-phosphate (S3P) to produce enolpyruvyl shikimate-3-phosphate and inorganic phosphate.
  Evidence for the pathway: by sequence model
